GIMAP4: innate immunity interactions
Curated in InnateDB. Organism: Homo sapiens.

APP interacts with GIMAP4 (physical association). protein array, PMID 21832049